Mertk: innate immunity interactions
Curated in InnateDB. Organism: Mus musculus.

Complex of 3 interactors (physical association). coimmunoprecipitation, dendritic cell, PMID 17008547
Msr1 interacts with Mertk (physical association). coimmunoprecipitation, macrophage, ascites, PMID 18511575
Plcg2 interacts with Mertk (physical association). coimmunoprecipitation, macrophage, ascites, PMID 14704368